GABA-A receptor, alpha1-beta1-gamma2
Organism: Homo sapiens
Complex Portal accession: CPX-8636
Also called: GABA-A (a1-b1-g2) receptor; Gamma-aminobutyric acid (GABA-A) receptor; GABA-A alpha1-beta1-gamma2 receptor; GABRA1-GABRB1-GABRG2 receptor
Assembly: Heteropentamer

Ligand-gated chloride channel which acts as the main driver of fast inhibitory neurotransmission in the nervous system. GABA (CHEBI:16865), the major inhibitory neurotransmitter in the vertebrate brain, mediates neuronal inhibition by binding to the GABA/benzodiazepine receptor and opening a chloride ion-selective pore. GABA-A receptors assemble in specific combinations of receptor subunits from a pool of nineteen in a cell-type specific manner, giving rise to receptors with distinct distributions and functions in both physiological and disease states. Their many allosteric sites, which bind compounds with anticonvulsant, anti-anxiety, analgesic, sedative and anaesthetic properties make GABA-A receptors attractive drug targets.

Properties: Most GABAA receptors contain one type of alpha and beta subunit, and a single gamma polypeptide in a ratio of 2:2:1; GABA-A receptor, alpha-1/beta-1/gamma-2 (a1b1g2) assembly is thought to contain 2 x a1, 2 x b2 and 1 x g2 subunits, arranged around a central chloride ion channel in a symmetrical fashion. Neurotransmitter binding site is typically at the extracellular interface between two neighbouring subunits, where the principal face (+) is made up of three loops (A, B, and C), and the complementary face (-) of three beta-strands and one loop (D, E, F, or G). Binding sites for GABA and benzodiazepine are thought to be at the b2+/a1- and a1+/g2- at the principal and complementary interfaces, respectively. Receptor components comprise an extracellular domain (ECD) rich in beta-sheets, a transmembrane domain (TMD) consisting of four alpha helices, and two intracellular, unstructured loops; a short M1–2 and a longer M3–4 loop, connecting the alpha-helices. The ECDs harbor the sites for the natural agonist GABA and drugs, such as benzodiazepines, while the TMD hosts the binding site for allosteric modulators such as endogenous neurosteroids.

Gene Ontology: GABA-A receptor complex (GO:1902711); gamma-aminobutyric acid signaling pathway (GO:0007214); synaptic transmission, GABAergic (GO:0051932); GABA-A receptor activity (GO:0004890); chloride channel activity (GO:0005254); neurotransmitter receptor activity (GO:0030594)

Components:
GABRA1 (Gamma-aminobutyric acid receptor subunit alpha-1, UniProt P14867), 2 copies
GABRB1 (Gamma-aminobutyric acid receptor subunit beta-1, UniProt P18505), 2 copies
GABRG2 (Gamma-aminobutyric acid receptor subunit gamma-2, UniProt P18507), 1 copy

Ligands: Gamma-aminobutyric acid (CHEBI:16865).; Benzodiazepines (CHEBI:22720); ineffective without the presence of GABA.
Disease: Implicated in a variety of neurological and neuropsychiatric disorders resulting from the dysregulation of GABAergic synapses, including epilepsy, eating disorders, autism and bipolar disorders.
Rhea reactions: RHEA:29823
ChEMBL targets: CHEMBL2111392
Evidence: biological system reconstruction evidence based on paralogy evidence used in manual assertion (ECO:0005546)
References: PMID 34417930, PMID 35355020, PMID 29950725